FTH1 (ferritin, heavy polypeptide 1)
Signalling relations curated in SPIKE. Organism: Homo sapiens.

Member of: Ferritin (complex)
Upstream: NFE2L2 regulates (effect not stated) FTH1 by transcription regulation [Tsuji 2000, PMID 10913165]
Interacts with: BRD7 (IP) [PMID 16169070]; FTL (IP) [PMID 16169070, 16189514]; GOLM1 (IP) [PMID 16169070]; PACSIN1 (Y2H) [PMID 20936779]; TSC1 (Y2H) [PMID 17355907]; TOLLIP (Y2H) [PMID 20936779]; CRMP1 (IP) [PMID 16169070]; FXR2 (IP) [PMID 16189514, 16713569]; UBR1 (IP) [PMID 16169070]; ELL3 (IP) [PMID 16169070]